Intracellular distribution of phosphoinositides and small GTPases involved in membrane traffic

Organism: Plasmodium falciparum 3D7
Source: Malaria Parasite Metabolic Pathways (MPMP)

Category: Physiology > Intracellular traffic

Roles in the map and the genes that fill them:
- Arf1: PF3D7_1020900 (ADP-ribosylation factor 1)
- Rab1 (EC 3.6.5.2): PF3D7_1231100 (ras-related protein Rab-2)
- Rab11 (EC 3.6.5.2): PF3D7_1320600 (ras-related protein Rab-11A); PF3D7_1340700 (ras-related protein Rab-11B)
- Rab14 (EC 3.6.5.2): PF3D7_1348100 (GTPase, putative)
- Rab2 (EC 3.6.5.2): PF3D7_1231100 (ras-related protein Rab-2)
- Rab4 (EC 3.6.5.2): PF3D7_1231100 (ras-related protein Rab-2)
- Rab5 (EC 3.6.5.2): PF3D7_0106800 (ras-related protein Rab-5C); PF3D7_0211200 (ras-related protein Rab-5A)
- Rab6 (EC 3.6.5.2): PF3D7_0903200 (ras-related protein RAB7)
- Rab7 (EC 3.6.5.2): PF3D7_0903200 (ras-related protein RAB7)
- Rab8 (EC 3.6.5.2): PF3D7_0512600 (ras-related protein Rab-1B)
- Rab9 (EC 3.6.5.2): PF3D7_0903200 (ras-related protein RAB7)
